Pathway figure: Schematic model illustrates the mechanism by which HSV-2 UL24 blocks the IRF-3 signaling pathway
Paper: Herpes Simplex Virus Type 2 Blocks IFN-β Production through the Viral UL24 N-Terminal Domain-Mediated Inhibition of IRF-3 Phosphorylation. Binman Zhang, et al. Viruses. 2024 Oct;16(10). PMC11512255, F6
Candidate Homo sapiens genes, from OCR of the figure and alias matching: IRF3, MAVS, TBK1

Caption: The schematic model illustrates the mechanism by which HSV-2 UL24 blocks the IRF-3 signaling pathway. During HSV-2 infection, the viral dsRNA by-product is recognized by RIG-I. Subsequently, RIG-I binds to dsRNA and signals to the adaptor protein MAVS. Dimerized MAVS recruits and activates the downstream protein kinase complexes TBK-1/IKK-ε, leading to the phosphorylation and dimerization of IRF-3. The IRF-3 dimer translocates from the cytoplasm to the nucleus, where it binds to the IFN-β promoter to initiate the transcription of IFN-β. In the case of HSV-2 infection, the viral late protein UL24 interferes with IRF-3 phosphorylation, leading to the blockade of IFN-β production
